Regulon: NanR regulon
Organism: Bacteroides ovatus ATCC 8483
Source: RegPrecise 3
Regulator type: Transcription factor
Regulation mode: repressor
Size: 18 genes in 4 operons
Method: comparative genomics reconstruction; positions are relative to the first gene's start codon
Biological process: Sialic acid utilization; N-acetylglucosamine utilization
Effector: N-acetylglucosamine; N-acetylneuraminic acid
Regulator family: ROK
Regulator locus tag: BACOVA_01791
Regulog: NanR - Bacteroidaceae

Regulated operons:
Operon nanR
  Site: TTAATAAAAAAATTAATTATCTT at -50 (score 5.8)
  nanR (BACOVA_01791): Putative N-acetylglucosamine repressor of sialic acid catabolism, ROK family
Operon BT0434-SSF51445-nanJ-nanE-II-susC_Nan-4-susD_Nan-4-BT0450-PF09992-PF02638
  Sites: TTATTAATAAAATATTTTATTAT at -103 (score 6.3); TTAATAAAATATTTTATTATCTA at -100 (score 5.9)
  BT0434 (BACOVA_01792): NTP pyrophosphohydrolases including oxidative damage repair enzymes
  SSF51445 (BACOVA_01793): Glycoside hydrolase, superfamily SSF51445
  nanJ (BACOVA_01794): Predicted sialic acid transporter, AraJ-MFS family
  nanE-II (BACOVA_01795): N-acylglucosamine 2-epimerase (EC 5.1.3.8)
  susC_Nan-4 (BACOVA_01796): TonB-dependent outer membrane transporter of sialic acid oligomers
  susD_Nan-4 (BACOVA_01797): Outer membrane polysaccharide binding protein for sialic acid oligomers
  BT0450 (BACOVA_01798): hypothetical protein
  PF09992 (BACOVA_01799): Predicted periplasmic protein, PF09992 family
  PF02638 (BACOVA_01800): S-layer related protein precursor, sialic acid-specific 9-O-acetylesterase
Operon nanA-nanE-II-PF04074-nanT-II
  Site: AAAATAACTAAATATATTAAACT at -194 (score 4.9)
  nanA (BACOVA_00275): N-acetylneuraminate lyase (EC 4.1.3.3)
  nanE-II (BACOVA_00274): N-acetylmannosamine 2-epimerase
  PF04074 (BACOVA_00273): Conserved hypothetical protein, PF04074 family
  nanT-II (BACOVA_00272): Predicted N-acetyl-neuraminate transporter, MFS family
Operon exbB-BACOVA_00649-exbD-exbD2
  Site: ATAATAATCAATTAATTAATCTT at -39 (score 4.8)
  exbB (BACOVA_00648): Outer membrane transport system, transport protein ExbB
  BACOVA_00649: hypothetical protein
  exbD (BACOVA_00650): Outer membrane transport system, transport protein ExbD
  exbD2 (BACOVA_00651): Outer membrane transport system, transport protein ExbD
